Enzyme: hexokinase
EC 2.7.1.1
Class: Transferases > Transferring phosphorus-containing groups > Phosphotransferases with an alcohol group as acceptor
Systematic name: ATP:D-hexose 6-phosphotransferase
Also called: hexokinase type IV glucokinase; hexokinase D; hexokinase type IV; hexokinase (phosphorylating); ATP-dependent hexokinase; glucose ATP phosphotransferase

Reaction
* ATP + D-hexose = ADP + D-hexose 6-phosphate

Reactions in KEGG
* ITP + D-Glucose <=> IDP + D-Glucose 6-phosphate (R00725)
* ITP + D-Fructose <=> IDP + D-Fructose 6-phosphate (R00876)
* dATP + D-Glucose <=> dADP + D-Glucose 6-phosphate (R01139)
* dATP + D-Fructose <=> dADP + D-Fructose 6-phosphate (R01140)
* ITP + D-Mannose <=> IDP + D-Mannose 6-phosphate (R01327)
* dATP + D-Mannose <=> dADP + D-Mannose 6-phosphate (R01330)
* ITP + D-Glucosamine <=> IDP + D-Glucosamine 6-phosphate (R01964)
* dATP + D-Glucosamine <=> dADP + D-Glucosamine 6-phosphate (R01965)
* ITP + D-Hexose <=> IDP + D-Hexose 6-phosphate (R02849)
* dATP + D-Hexose <=> dADP + D-Hexose 6-phosphate (R02850)
* ITP + D-Sorbitol <=> IDP + Sorbitol 6-phosphate (R02867)
* dATP + D-Sorbitol <=> dADP + Sorbitol 6-phosphate (R02868)
* ATP + D-Glucose <=> ADP + D-Glucose 6-phosphate (R00299)
* ATP + D-Fructose <=> ADP + D-Fructose 6-phosphate (R00760)
* ATP + D-Fructose <=> ADP + beta-D-Fructose 6-phosphate (R00867)
* ATP + D-Mannose <=> ADP + D-Mannose 6-phosphate (R01326)
* ATP + beta-D-Glucose <=> ADP + beta-D-Glucose 6-phosphate (R01600)
* ATP + alpha-D-Glucose <=> ADP + alpha-D-Glucose 6-phosphate (R01786)
* ATP + D-Glucosamine <=> ADP + D-Glucosamine 6-phosphate (R01961)
* ATP + D-Hexose <=> ADP + D-Hexose 6-phosphate (R02848)
* ATP + D-Sorbitol <=> ADP + Sorbitol 6-phosphate (R02865)
* ATP + beta-D-Fructose <=> ADP + beta-D-Fructose 6-phosphate (R03920)

Substrates
* ATP; D-hexose

Products
* ADP; D-hexose 6-phosphate

Pathways
* Glycolysis / Gluconeogenesis (map00010)
* Fructose and mannose metabolism (map00051)
* Galactose metabolism (map00052)
* Starch and sucrose metabolism (map00500)
* Amino sugar and nucleotide sugar metabolism (map00520)
* Streptomycin biosynthesis (map00521)
* Neomycin, kanamycin and gentamicin biosynthesis (map00524)
* Metabolic pathways (map01100)
* Biosynthesis of secondary metabolites (map01110)
* Microbial metabolism in diverse environments (map01120)

Comment
* D-Glucose, D-mannose, D-fructose, sorbitol and D-glucosamine can act as acceptors; ITP and dATP can act as donors. The liver isoenzyme has sometimes been called glucokinase.

Orthologs
* hexokinase (HK, K00844): human HK1, HK2, HK3, HKDC1; budding yeast GLK1, EMI2, HXK1, HXK2, NGK1; Arabidopsis HXK3, HKL1, HXK2, ATHXK4, HXK1, HKL3

History
* EC 2.7.1.1 created 1961

References
* Bailey K and Webb EC. Purification of yeast hexokinase and its reaction with betabeta'-dichlorodiethyl sulphide. Biochem J 42:60-8 (1948) PMID:16748250
* Berger L et al. ISOLATION OF HEXOKINASE FROM BAKER'S YEAST. J Gen Physiol 29:379-91 (1946) PMID:19873467
* Kunitz M and McDonald MR. CRYSTALLINE HEXOKINASE (HETEROPHOSPHATESE) : METHOD OF ISOLATION AND PROPERTIES. J Gen Physiol 29:393-412 (1946) PMID:19873468
* Pollard-Knight D and Cornish-Bowden A. Mechanism of liver glucokinase. Mol Cell Biochem 44:71-80 (1982) PMID:7048063
* Ureta T et al. Phylogenetic and ontogenetic studies of glucose phosphorylating isozymes of vertebrates. Arch Biol Med Exp (Santiago) 12:587-604 (1979) PMID:233226
* Cardenas ML et al. Fructose is a good substrate for rat liver 'glucokinase' (hexokinase D). Biochem J 222:363-70 (1984) PMID:6477520
